Schematic diagram of possible Rad6-mediated metabolic pathways
MMS2, encoding a ubiquitin-conjugating-enzyme-like protein, is a member of the yeast error-free postreplication repair pathway. Stacey Broomfield, et al. Proc Natl Acad Sci U S A. 1998 May 12;95(10):5678-5683. PMC20438, F5

Schematic diagram of possible Rad6-mediated metabolic pathways. Rad6 forms distinct complexes with either Ubr1 or Rad18; the Rad6–Rad18 complex is proposed to be responsible for DNA repair (–). The DNA repair component consists of an N-terminal-dependent error-free PRR pathway and an N-terminal-independent error-prone mutagenesis pathway. Mms2, PCNA, Polδ, and Rad30 are proposed to participate in the error-free PRR, whereas Rev1, -3, and -7 are responsible for mutagenesis.

Candidate Homo sapiens genes, from OCR of the figure and alias matching: RAD18, PCNA, REV1
